Glycolysis in Helicobacter pylori (strain P12)

Class: Carbohydrate degradation

Sub-pathway: D-glyceraldehyde 3-phosphate and glycerone phosphate from D-glucose
Step 2 of 4: Glucose-6-phosphate isomerase, gene pgi (HPP12_1132), UniProt B6JN06, EC 5.3.1.9
  alpha-D-glucose 6-phosphate = beta-D-fructose 6-phosphate [RHEA:11816]
  Location: Cytoplasm
  Function: Catalyzes the reversible isomerization of glucose-6-phosphate to fructose-6-phosphate.
  Evidence for the pathway: by sequence model

Sub-pathway: D-glyceraldehyde 3-phosphate from glycerone phosphate
Step 1 of 1: Triosephosphate isomerase, gene tpiA (HPP12_0195), UniProt B6JPU4, EC 5.3.1.1
  D-glyceraldehyde 3-phosphate = dihydroxyacetone phosphate [RHEA:18585]
  Location: Cytoplasm
  Function: Involved in the gluconeogenesis. Catalyzes stereospecifically the conversion of dihydroxyacetone phosphate (DHAP) to D-glyceraldehyde-3-phosphate (G3P).
  Evidence for the pathway: by sequence model

Sub-pathway: pyruvate from D-glyceraldehyde 3-phosphate
Step 4 of 5: Enolase, gene eno (HPP12_0153), UniProt B6JPQ2, EC 4.2.1.11
  (2R)-2-phosphoglycerate = phosphoenolpyruvate + H2O [RHEA:10164]
  Cofactors: Mg(2+)
  Location: Cytoplasm. Secreted. Cell surface
  Function: Catalyzes the reversible conversion of 2-phosphoglycerate (2-PG) into phosphoenolpyruvate (PEP). It is essential for the degradation of carbohydrates via glycolysis.
  Evidence for the pathway: by sequence model
